A human disease entry

## Genes
* ATP7B (ATPase copper transporting beta)

## Pathways
* Mineral absorption (hsa04978)

## Drugs
* Zinc acetate
* Trientine hydrochloride
* Trientine tetrahydrochloride
* Penicillamine

The disease described above: Wilson disease
KEGG disease H00210
Also called: Hepatolenticular degeneration
Category: Inherited metabolic disorder

Wilson disease is an autosomal recessive disorder caused by mutation of a P-type ATPase important for copper excretion into bile, leading to copper accumulation in the liver. Toxic concentration of copper affects brain and kidney as well as liver.

## Classification
* Human diseases in ICD-11 classification > 05 Endocrine, nutritional or metabolic diseases > Metabolic disorders > Disorders of metabolite absorption or transport > 5C64  Disorders of mineral absorption or transport

## Cross-references
* ICD-11: 5C64.00
* MeSH: D006527
* OMIM: 277900

## References
* de Bie P et al. Molecular pathogenesis of Wilson and Menkes disease: correlation of mutations with molecular defects and disease phenotypes. J Med Genet 44:673-88 (2007) doi:10.1136/jmg.2007.052746
* Medici V et al. Wilson disease--a practical approach to diagnosis, treatment and follow-up. Dig Liver Dis 39:601-9 (2007) doi:10.1016/j.dld.2006.12.095
* Ala A et al. Wilson's disease. Lancet 369:397-408 (2007) doi:10.1016/S0140-6736(07)60196-2
* Durand F. Wilson's disease: an old disease keeps its old secrets. Eur J Gastroenterol Hepatol 19:97-9 (2007) doi:10.1097/MEG.0b013e32800fef34
